A KEGG ortholog group

[Functional classification]
- KEGG Orthology (KO) > Brite Hierarchies > Protein families: signaling and cellular processes > Cilium and associated proteins
- Cilium and associated proteins > Motile cilia and associated proteins > Sperm associated proteins

The ortholog described above: outer dense fiber protein 1
KEGG ortholog K25635
Symbol: ODF1

[Genes in model organisms]
- Homo sapiens (human): ODF1
- Mus musculus (house mouse): Odf1
- Rattus norvegicus (rat): Odf1

[References]
- Gastmann O et al. Sequence, expression, and chromosomal assignment of a human sperm outer dense fiber gene. Mol Reprod Dev 36:407-18 (1993) PMID:8305202
